Interferon gamma (gene IFNG, UniProt P01579, HMDBP02071, locus 12q14); also called IFN-gamma, Immune interferon

Organism: Homo sapiens
Type: enzyme
Location: Secreted
General function: Involved in cytokine activity
Specific function: Produced by lymphocytes activated by specific antigens or mitogens. IFN-gamma, in addition to having antiviral activity, has important immunoregulatory functions. It is a potent activator of macrophages, it has antiproliferative effects on transformed cells and it can potentiate the antiviral and antitumor effects of the type I interferons
Domains: IFN-gamma (PF00714)

Associated metabolites:
Simvastatin; Olsalazine (PMID 9797390, 17034586)

Gene Ontology:
Component: extracellular region
Function: protein binding; receptor binding; binding; interferon-gamma receptor binding; cytokine receptor binding
Process: immune response; immune system process

References:
PMID 15489334, PMID 19054851, PMID 6180322, PMID 6173769, PMID 2860101, PMID 6329718, PMID 6176945, PMID 6427223, PMID 3109913, PMID 2504704, PMID 1902591, PMID 7617032, PMID 10860730, PMID 10986460, PMID 1525157, PMID 15327519